SYC1 (SGD:S000005705)
Organism: Saccharomyces cerevisiae S288C
Type: Gene Ontology causal activity model

Other statements:
- SYC1 (located in nucleus) [high throughput direct assay: PMID 14562095]